# RpsO regulon

Organism: Escherichia coli K-12 MG1655
Source: RegulonDB 14.5
Regulator type: regulator
Targets: 1 genes (0 activated, 1 repressed, 0 both)
Sequences: binding site in capitals, flanks in lower case

Regulated transcription units and genes:
- rpsO: rpsO, 30S ribosomal subunit protein S15
    repressor, site acgtacactgGGATCGCTGAATTAGAGATCGGCGTCCTTTCATTCTATATACTTTGGAGTTTTAAAATGTCTCTAAGTActgaagcaac at -22.0 from the first gene; confirmed evidence (binding of purified proteins; site mutation; inferred from expression pattern). PMID 12126618, 2407854, 2407855
